A compound

Properties
Formula: C7H7NO3
Exact mass: 153.0426
Mol weight: 153.14

The compound described above: 2-Nitroanisole
KEGG compound C19270
Also called: o-Nitroanisole

Cross-references
CAS: 91-23-6
PubChem: 124489942
ChEBI: 48722
